Phytochemicals: Targeting Mitophagy to Treat Metabolic Disorders
Phytochemicals: Targeting Mitophagy to Treat Metabolic Disorders. Zuqing Su, et al. Front Cell Dev Biol. 2021;9:686820. PMC8369426, F2

Diagram illustrates the signaling pathway regulating mitophagy. In damaged mitochondria, PINK1 located in the outer mitochondrial membrane, can phosphorylate Ser65 in the ubiquitin and ubiquitin-like domain of Parkin and further facilitates its localization from the cytosol to the outer mitochondrial membrane. Moreover, Parkin can also promote the ubiquitination of MFN1, MFN2, TOM20 and VDAC to further induce mitophagy. In response to hypoxia and nutritional deprivation, BNIP3 and NIX-mediated mitophagy is induced. In this process, BNIP3 and NIX directly interact with LC3 to enhance mitophagy. And BNIP3 and NIX also bind to the BH3 domain of Beclin1 to activate mitophagy. What’s more, similar to BNIP3/NIX, FUNDC1 interacts with LC3 through its LIR to activate mitophagy under hypoxic conditions.

Candidate Homo sapiens genes, from OCR of the figure and alias matching: PINK1, BNIP3, PARL, OPA1, FUNDC1, MFN2, ULK1, PGAM5
